RIGI (DEAD (Asp-Glu-Ala-Asp) box polypeptide 58)
Signalling relations curated in SPIKE. Organism: Homo sapiens.

- Upstream: MARCHF5 activates (+) RIGI by ubiquitination [Gao 2009, PMID 19484123]
- Upstream: RNF135 activates (+) RIGI by ubiquitination [Oshiumi 2009, PMID 19017631]
- Upstream: TRIM25 activates (+) RIGI by ubiquitination [Chau 2008, PMID 18353649]
- Upstream: dsRNA activates (+) RIGI by physical interaction [Chau 2008, PMID 18353649]
- Upstream: Viral DNA activates (+) RIGI by physical interaction [Chau 2008, PMID 18353649]
- Downstream: RIGI activates (+) MAVS by physical interaction [Meylan 2005, PMID 16177806]
- Interacts with: UBC (IP) [PMID 18636086]; MAVS (Y2H) [PMID 17145710]; RNF135 [PMID 19017631]; CYLD (IP) [PMID 18636086]